adenosine in U6 snRNA (cpd42484) in ModelSEED biochemistry

Formed in:
- O2 + 2-Oxoglutarate + N(6)-methyladenosine in U6 snRNA <=> CO2 + Succinate + Formaldehyde + adenosine in U6 snRNA (rxn54370)
Consumed in:
- S-Adenosyl-L-methionine + adenosine in U6 snRNA <=> S-Adenosyl-homocysteine + H+ + N(6)-methyladenosine in U6 snRNA (rxn53362)